Regulon: MOCO_RNA_motif regulon
Species: Shewanella piezotolerans WP3
Database: RegPrecise 3
Biological process: Molybdopterin biosynthesis; Molybdenum homeostasis
Effector: Molybdenum
Regulator family: RF01055
Regulog: MOCO_RNA_motif - Shewanellaceae
Regulator type: RNA regulatory element
Size: 8 genes in 1 operons
Method: comparative genomics reconstruction; positions are relative to the first gene's start codon

Regulated operons:
Operon moaA-moaB-moaC-moaD-moaE-modA-modB-modC
  Element: AAATCTGACGGTTCT... at -125 (score 96.1)
  moaA (swp_5009): Molybdenum cofactor biosynthesis protein MoaA
  moaB (swp_5008): Molybdenum cofactor biosynthesis protein MoaB
  moaC (swp_5007): Molybdenum cofactor biosynthesis protein MoaC
  moaD (swp_5006): Molybdenum cofactor biosynthesis protein MoaD
  moaE (swp_5005): Molybdenum cofactor biosynthesis protein MoaE
  modA (swp_5004): Molybdenum ABC transporter, periplasmic molybdenum-binding protein ModA (TC 3.A.1.8.1)
  modB (swp_5002): Molybdenum ABC transporter, permease protein (TC 3.A.1.8.1)
  modC (swp_5001): Molybdenum ABC transporter, ATP-binding protein (TC 3.A.1.8.1)
